seleno-amino acid biosynthesis (plants)

Organism: Arabidopsis thaliana
Source: AraCyc PMN 17

Reaction steps:
1. L-serine + acetyl-CoA => O-acetyl-L-serine + coenzyme A (EC 2.3.1.30; SERINE-O-ACETTRAN-RXN)
   enzyme: serine O-acetyltransferase, encoded by SAT3 (AT3G13110); located in mitochondrion; evidence: PMID 9830017, 15579666. Note: The Arabidopsis genome contains five SAT genes. SAT1, 3 and 5 are the predominantly expressed isoforms. The high Km of SAT2 and 4 suggests these two isoforms not likely important for cysteine biosynthesis in vivo
   enzyme: serine O-acetyltransferase, encoded by SAT1 (AT1G55920); located in chloroplast, cytosol; evidence: PMID 15579666, 9830017. Note: The Arabidopsis genome contains five SAT genes. SAT1, 3 and 5 are the predominantly expressed isoforms. The high Km of SAT2 and 4 suggests these two isoforms not likely important for cysteine biosynthesis in vivo.
   enzyme: serine O-acetyltransferase, encoded by SAT2 (AT2G17640); located in cytosol; evidence: PMID 15579666. Note: The Arabidopsis genome contains five SAT genes. SAT1, 3 and 5 are the predominantly expressed isoforms. The high Km of SAT2 and 4 suggests these two isoforms not likely important for cysteine biosynthesis in vivo.
   enzyme: serine acetyltransferase, encoded by SAT5 (AT5G56760); inhibited by L-cysteine (allosteric); located in cytosol. Note: The Arabidopsis genome contains five SAT genes. SAT1, 3 and 5 are the predominantly expressed isoforms. The high Km of SAT2 and 4 suggests these two isoforms not likely important for cysteine biosynthesis in vivo.
   enzyme: serine O-acetyltransferase, encoded by SAT5 (AT5G56760); inhibited by L-cysteine (allosteric); located in cytosol. Note: The Arabidopsis genome contains five SAT genes. SAT1, 3 and 5 are the predominantly expressed isoforms. The high Km of SAT2 and 4 suggests these two isoforms not likely important for cysteine biosynthesis in vivo.
   enzyme: serine O-acetyltransferase, encoded by SAT4 (AT4G35640); inhibited by L-cysteine (allosteric); located in cytosol; evidence: PMID 15579666. Note: The Arabidopsis genome contains five SAT genes. SAT1, 3 and 5 are the predominantly expressed isoforms. The high Km of SAT2 and 4 suggests these two isoforms not likely important for cysteine biosynthesis in vivo.
2. O-acetyl-L-serine + hydrogen selenide => L-selenocysteine + acetate + H+ (EC 2.5.1.47; RXN-12726)
   no enzyme is linked to this step in the database
3. L-selenocysteine + O-phospho-L-homoserine => phosphate + L-selenocystathionine (EC 2.5.1; RXN-12728)
   enzyme: selenocystathione synthase, encoded by AT3G01120
4. L-selenocystathionine + H2O => seleno-L-homocysteine + pyruvate + ammonium (EC 4.4.1.13; RXN-12729)
   no enzyme is linked to this step in the database
5. seleno-L-homocysteine + 5-methyltetrahydropteroyl tri-L-glutamate => L-selenomethionine + tetrahydropteroyl tri-L-glutamate (EC 2.1.1.14; RXN-12730)
   no enzyme is linked to this step in the database

Genes (8): SERAT2;2, SERAT2;1, ATSERAT3;1, SERAT1;1, SERAT3;2, MTO1, AT1G33320, CBL

Identifier: PWY-6936
Pathway class: Other Amino Acid Biosynthesis
Linked pathways: dimethyl selenide -> released as a volatile; L-selenomethionine -> seleno-amino acid detoxification and volatilization I; hydrogen selenide -> selenate reduction III
References: PMID 15258164, 12376649, 15941393, 15012198, 14748935, 19309459, 19800657, 21628258, 10759525, 19656903, 14692, 14618405, 11078203, 15024005, 16307305

Summary:
Supporting evidence for this pathway in Arabidopsis thaliana col: This pathway is on the list of Accept-If-Predicted Pathways (AIPP) generated for the COMET project, which includes pathways that are present widely throughout the plant kingdom. The AIPP list contains pathways that are automatically accepted if they are predicted for any plant species database. However, AIPP pathways are not automatically imported into databases if they are not predicted by the Pathologic program. Summary from MetaCyc: General Background Selenium is an essential micronutrient for many organisms (see L-selenocysteine biosynthesis I (bacteria) and L-selenocysteine biosynthesis II (archaea and eukaryotes)) but has not yet been proven to be an essential micronutrient for land plants [PMID 11683552, 16307305]. There is evidence, however, of Chlamydomonas reinhardtii proteins that contains a L-selenocysteine residue suggesting that algal species might also require Se0 [PMID 17105189, 12110581]. The health requirement of Se0 for humans and animals can be met by crops and forage plants that contain selenocompounds. Among the oilseed crops Helianthus annuus was shown to be a good source for this micronutrient [PMID 15012198]. In addition, there is evidence that certain seleno-compounds, including L-selenomethionine, have anti-carcinogenic properties [PMID 14748935]. Despite its importance as a micronutrient, higher concentrations of Se0 are toxic to humans, other animals, and plants largely because transporters and enzymes involved in sulfur and sulfo-compound metabolism can often erroneously substitute Se0 for sulfur and can misincorporate seleno-amino acids into proteins [PMID 21913064, 12753978, 16661781]. In general, plants take up both selenate and selenite from soil. A series of reduction steps converts selenate to selenide / hydrogen selenide and this is assimilated into the seleno-amino acids L-selenocysteine and L-selenomethionine [PMID 19309459]. In Se accumulator plants, these seleno-amino acids may be modified to create organic seleno-compounds for storage. Seasonal weeds like Silene gallica and Avena sterilis along with perennial weeds like Cirsium arvense employ this strategy and accumulate high amounts of Se0 [PMID 19800657]. Se accumulation can help to protect plants against attacks by prairie dogs, insects, and fungi (see refs in [PMID 21628258]). Other plants, like Arabidopsis thaliana generate seleno-compounds as well, but rather than storing them, they transform them into less toxic volatile compounds such as dimethyl selenide (DMSe) that can then be released from the plants [PMID 10759525]. This process is also called phytovolatilization [PMID 19656903]. While these strategies directly benefit the plants that employ them, they can also be put to use for the phytoremediation of seleniferous soils that contain dangerously high amounts of Se0. Numerous insights into endogenous seleno-compound metabolism in plants have been gained through efforts to engineer plants that show improved selenium phytoremediation abilities [PMID 15005814, 19800657, 19893365, 17445958, 10759525]. About this pathway Selenocysteine formation likely parallels the cysteine biosynthetic pathway in plants, and may use many of the same enzymes.The first step in cysteine biosynthesis involes a serine acetyltransferase (SAT). While there is definite evidence of enzymes capable of producing O-acetyl-L-serine in Arabidopsis and many other plant species, these enzymes have not yet been explicitly linked to selenium metabolism in planta. In fact, when SAT activity is compared across different Astragalus species that accumulate vastly different levels of selenium, no correlation is detected [PMID 15941393]. Selenocysteine formation is likely to be catalyzed by O-acetyl-L-serine (thiol) lyase (OAS-TL) enzymes and selenocysteine production in the presence of O-acteyl-serine has been measured in a number of plants including including Pisum sativum (pea), clover, and several Astralagus species. This activity could be competitively inhibited by sulfur, and conversely, cysteine biosynthesis could be competetively inhibited by selenium, arguing that these reactions are catalyzed by the same enzymes. Direct evidence for OAS-TL-based production of selenocysteine has only been demonstrated in the bacteria Paracoccus denitrificans to date [PMID 14692], but it is likely that plant OAS-TLs catalyze this reaction, too. L-selenocystathionine production probably depends on the activity of the cystathionine synthase enzymes that play a comparable role in sulfate metabolism. Over-expression of an Arabidopsis AT3G01120 enzyme in Brassica juncea appears to increase flux through this pathway and leads to higher levels of volatile selenium compound production [PMID 14618405]. Evidence for activity of the next enzyme in the pathway, β-(seleno)cystathionine lyase can be detected in plant extracts from several species including selenium non-accumulators, such as spinach (see β L-selenocystathionase ), pea and Se accumulators, such as Astragalus bisulcatus. As seen for many other enzymes in this pathway, it is active with both the sulfur and selenium analogs. The final step toward selenomethionine biosynthesis could be catalyzed by at least three different types of enzymes if the proteins involved in L-methionine biosynthesis II also participate in selenomethionine (Se-Met) metabolism. For instance, E.coli has both cobalamin-dependent (2.1.1.13) and cobalamin-independent enzymes (2.1.1.14) that can catalyze the formation of Se-Met [PMID 11078203]. No cobalamin-independent candidates have been found in Arabidopsis. On the other hand, it does have three cobalamin-independent methionine synthases (see 2.1.14) which could also potentially accept selenohomocysteine, but their role in seleno-amino acid biosynthesis has not yet been tested [PMID 15024005]. These seleno-amino acids can be misincorporated during protein synthesis. To prevent this, selenium accumulating or hyperaccumulating plants typically transform them into non-coding seleno-amino acids, such as Se-methylselenocysteine or other related compounds. Non-accumulating plants employ a different strategy and further metabolize these seleno-amino acids into the production of volatile compounds that can be released into the atmosphere [PMID 16307305].
